MNXR194926: reaction in the MetaNetX namespace

Reaction: EntB + 2,4-dihydroxybenzoate = 2,4-Dihydroxybenzoyl-EntB + H2O
Not balanced or not checked.
Compounds:
- EntB (MNXM1137280; sabiorkM:31608)
- 2,4-dihydroxybenzoate (MNXM734541; chebi:231556), C7H5O4, charge -1, SMILES O=C([O-])C1=C(O)C=C(O)C=C1
- 2,4-Dihydroxybenzoyl-EntB (MNXM1137281; sabiorkM:31609)
- H2O (WATER; mnx:WATER), H2O, charge 0, SMILES [H]O[H]
EC numbers: 3.1.2

The same reaction in each source database:
- SABIO-RK 15488: H2O + 2,4-Dihydroxybenzoyl-EntB = 2,4-Dihydroxybenzoate + EntB
